A biochemical reaction

[Equation]
Methylglyoxal + NADH + H+ <=> Hydroxyacetone + NAD+

[Compounds]
  NAD+ (C00003, C21H28N7O14P2)
  NADH (C00004, C21H29N7O14P2)
  H+ (C00080, H)
  Methylglyoxal (C00546, C3H4O2)
  Hydroxyacetone (C05235, C3H6O2)

[Substrate-product pairs]
  NAD+ / NADH (RC00001)
  Methylglyoxal / Hydroxyacetone (RC00739)

[Pathways]
  Propanoate metabolism (map00640)
  Metabolic pathways (map01100)

Name of this reaction: hydroxyacetone:NAD+ 1-oxidoreductase
KEGG reaction R10718

[Enzymes]
  (EC 1.1.1.-)

[Orthologs]
  methylglyoxal reductase (ydjG, K18471): E. coli ydjG

[Cross-references]
  RHEA: 35618
